RHEA:61392: protein-ribulosamine 3-kinase

Enzyme classification: EC 2.7.1.172, protein-ribulosamine 3-kinase
Equation: N(6)-(D-psicosyl)-L-lysyl-[protein] + ATP = N(6)-(3-O-phospho-D-psicosyl)-L-lysyl-[protein] + ADP + H(+)
Left side:
- N(6)-(D-psicosyl)-L-lysyl-[protein]: GENERIC:15796; reactive part N(6)-(D-psicosyl)-L-lysine residue (CHEBI:144621)
- ATP [ATP(4−)]: CHEBI:30616; formula C10H12N5O13P3, charge -4; SMILES Nc1ncnc2c1ncn2[C@@H]1O[C@H](COP(=O)([O-])OP(=O)([O-])OP(=O)([O-])[O-])[C@@H](O)[C@H]1O
Right side:
- N(6)-(3-O-phospho-D-psicosyl)-L-lysyl-[protein]: GENERIC:15797; reactive part N(6)-(3-O-phospho-D-psicosyl)-L-lysine residue (CHEBI:144622)
- ADP [ADP(3−)]: CHEBI:456216; formula C10H12N5O10P2, charge -3; SMILES Nc1ncnc2c1ncn2[C@@H]1O[C@H](COP(=O)([O-])OP(=O)([O-])[O-])[C@@H](O)[C@H]1O
- H(+) [hydron]: CHEBI:15378; formula H, charge 1; SMILES [H+]
Reaction SMILES (left to right): *N[C@@H](CCCC[NH2+]CC(=O)[C@H](O)[C@H](O)[C@H](O)CO)C(*)=O.NC1=NC=NC2=C1N=CN2[C@@H]1O[C@H](COP(=O)([O-])OP(=O)([O-])OP(=O)([O-])[O-])[C@@H](O)[C@H]1O>>*N[C@@H](CCCC[NH2+]CC(=O)[C@H](OP(=O)([O-])[O-])[C@H](O)[C@H](O)CO)C(*)=O.NC1=NC=NC2=C1N=CN2[C@@H]1O[C@H](COP(=O)([O-])OP(=O)([O-])[O-])[C@@H](O)[C@H]1O.[H+]
Status: approved, chemically balanced.
Cross-references: MetaCyc RXN-12004

Enzymes curated in Swiss-Prot (4 proteins, 2 organisms):
- Homo sapiens (Human): FN3K, Fructosamine-3-kinase (Q9H479; physiological direction left-to-right; experimental; PMID:14633848); FN3KRP, Ketosamine-3-kinase (Q9HA64; physiological direction left-to-right; experimental; PMID:14633848, PMID:15137908)
- Mus musculus (Mouse): Fn3krp, Ketosamine-3-kinase (Q8K274; physiological direction left-to-right; by similarity); Fn3k, Fructosamine-3-kinase (Q9ER35; physiological direction left-to-right; by similarity)

Literature: PMID:14633848, PMID:15137908
